Polyketomycin biosynthetic gene cluster (DoBISCUIT) (part 2 of 2)

Organism: Streptomyces diastatochromogenes; strain Tü6028

- pokAC1 (Polk_00220, FJ483966 28755-30494, +): putative acetyl-CoA carboxylase carboxyltransferase subunit. 2.1 modification addition of extender units; EC 6.4.1.2
  note: putative acetyl-CoA carboxylase carboxyl transferase subunit
  PMID 19266534: Organisation of the biosynthetic gene cluster and tailoring enzymes in the biosynthesis of the tetracyclic quinone glycoside antibiotic polyketomycin. (Chembiochem. , 2009) Curator's comment: polyketomycin生合成clusterの解析論文。 機能推定は配列解析から。 pokAC1: acetyl-CoA carboxylase, carboxyl transferase subunit PokAC1, AC2, AC3はおそらく、PKS伸長unitであるmalonyl-CoAを供給する。 Related Reference ACC P0A9Q5 PmId PMID 1355086: The dedB (usg) open reading frame of Escherichia coli encodes a subunit of acetyl-coenzyme A carboxylase. (J Bacteriol. , 1992) PMID 1355089: The genes encoding the two carboxyltransferase subunits of Escherichia coli acetyl-CoA carboxylase. (J Biol Chem. , 1992) PMID 16460018: The structure of the carboxyltransferase component of acetyl-coA carboxylase reveals a zinc-binding motif unique to the bacterial enzyme. (Biochemistry. , 2006) PMID 19965770: A tale of two functions: enzymatic activity and translational repression by carboxyltransferase. (Nucleic Acids Res. , 2010) Curator's comment: >for N-terminal Blast 453rd, id50%, 5e-63, N末hit E.coli_accD(dedB, usg) Acetyl-coenzyme A carboxylase carboxyl transferase subunit beta(EC 6.4.1.2) -- [PMID: 1355086](1992) E.coli_dedB (usg)の同定。 -- [PMID:1355089](1992) 精製されたE.coli acetyl-CoA carboxylase componentのpeptide mapping 35-kDa alpha subunit 33-kDa beta subunit それぞれのgene cloning alpha: accA beta: accD (<-dedB/usg) -- [PMID:16460018](2006) S. aureus と E. coli由来carboxyltransferase subunitsの構造解析 -- [PMID:19965770](2010) acetyl-CoA
- pokAC3 (Polk_00230, FJ483966 30499-31035, +): putative acetyl-CoA carboxylase biotin carboxyl carrier protein subunit. 2.1 modification addition of extender units; EC 6.4.1.2
  note: putative biotin carboxylase carrier protein
  PMID 19266534: Organisation of the biosynthetic gene cluster and tailoring enzymes in the biosynthesis of the tetracyclic quinone glycoside antibiotic polyketomycin. (Chembiochem. , 2009) Curator's comment: polyketomycin生合成clusterの解析論文。 機能推定は配列解析から。 pokAC3: biotin carboxylase carrier protein PokAC1, AC2, AC3はおそらく、PKS伸長unitであるmalonyl-CoAを供給する。 Related Reference ACC P0ABD8 PmId PMID 8631788: Purification and characterization of intact and truncated forms of the Escherichia coli biotin carboxyl carrier subunit of acetyl-CoA carboxylase. (J Biol Chem. , 1996) PMID 9398236: Structure of the carboxy-terminal fragment of the apo-biotin carboxyl carrier subunit of Escherichia coli acetyl-CoA carboxylase. (Biochemistry. , 1997) Curator's comment: Blast list外、id34.86%, 2e-11 E.coli_accB Biotin carboxyl carrier protein of acetyl-CoA carboxylase -- [PMID: 8631788](1996) acetyl-CoA carboxylaseのBCCP (Biotin carboxyl carrier protein)について、 intact BCCP (156aa)、C末truncated BCCP (87aa)両方を精製し、活性を比較。 biotin-accepting activityは同程度で、機能的な違いはない、との結果。 -- [PMID: 9398236](1997) 構造解析
- pokAC2 (Polk_00240, FJ483966 31042-32454, +): putative acetyl-CoA carboxylase biotin carboxylase subunit. 2.1 modification addition of extender units; EC 6.4.1.2
  note: putative acetyl-CoA carboxylase alpha-subunit; biotin carboxylase
  PMID 19266534: Organisation of the biosynthetic gene cluster and tailoring enzymes in the biosynthesis of the tetracyclic quinone glycoside antibiotic polyketomycin. (Chembiochem. , 2009) Curator's comment: polyketomycin生合成clusterの解析論文。 機能推定は配列解析から。 pokAC2: acetyl-CoA carboxylase, biotin carboxylase subunit PokAC1, AC2, AC3はおそらく、PKS伸長unitであるmalonyl-CoAを供給する。 Related Reference ACC P49787 PmId PMID 7592499: The genes encoding the biotin carboxyl carrier protein and biotin carboxylase subunits of Bacillus subtilis acetyl coenzyme A carboxylase, the first enzyme of fatty acid synthesis. (J Bacteriol. , 1995) Curator's comment: Blast 231st, id50%, 1e-118 B.subtilis_accC1 Biotin carboxylase 1(EC 6.3.4.14) synonym: Acetyl-CoA carboxylase subunit A 1(EC 6.4.1.2) Acetyl-CoA carboxylaseはBiotin carboxylase(BC, accC), carboxyl transferase(CT, accA and accD), biotin carboxyl carrier protein(BCCP, accB)から構成され、ATPを使ってacetyl-CoAをカルボキシル化しmalonyl-CoAを合成する。 accBとaccCをクローニング、シークエンス。 オペロンになっている。
- pokS1 (Polk_00250, FJ483966 32469-33533, +): putative glucose-1-phosphate thymidylyltransferase putative dTDP-glucose synthase. beta-D-amicetose alpha-L-axenose; 2.3 modification addition of sugar moiety; EC 2.7.7.24
  note: putative NDP-glucose synthase
  PMID 19266534: Organisation of the biosynthetic gene cluster and tailoring enzymes in the biosynthesis of the tetracyclic quinone glycoside antibiotic polyketomycin. (Chembiochem. , 2009) Curator's comment: polyketomycin生合成clusterの解析論文。 機能推定は配列解析から。 pokS1: NDP-glucose synthase Related Reference ACC Q194R4 NITE Mith_00060 PmId PMID 9150235: Cloning and insertional inactivation of Streptomyces argillaceus genes involved in the earliest steps of biosynthesis of the sugar moieties of the antitumor polyketide mithramycin. (J Bacteriol. , 1997) Curator's comment: Blast 25th, id61%, 1e-114 Streptomyces argillaceus_mtmD DTDP-glucose synthase E. coli発現タンパクで以下の2酵素の活性みている。 mtmD: glucose-1-phosphate:dTTP thymidylyl transferase mtmE: dTDP-D-glucose 4,6-dehydratase mtmD mutantはpremithramycinoneを蓄積。
- pokS2 (Polk_00260, FJ483966 33530-34519, +): putative dTDP-glucose 4,6-dehydratase. beta-D-amicetose alpha-L-axenose; 2.3 modification addition of sugar moiety; EC 4.2.1.46
  note: putative NDP-glucose 4,6-dehydratase
  PMID 19266534: Organisation of the biosynthetic gene cluster and tailoring enzymes in the biosynthesis of the tetracyclic quinone glycoside antibiotic polyketomycin. (Chembiochem. , 2009) Curator's comment: polyketomycin生合成clusterの解析論文。 機能推定は配列解析から。 pokS2: NDP-glucose 4,6-dehydratase Related Reference ACC Q54116 PmId PMID 7883182: Cloning of the genes encoding thymidine diphosphoglucose 4,6-dehydratase and thymidine diphospho-4-keto-6-deoxyglucose 3,5-epimerase from the erythromycin-producing Saccharopolyspora erythraea. (Gene. , 1995) Curator's comment: Blast 24th, id64%, 1e-113 Saccharopolyspora erythraea_gdh dTDP-glucose 4,6-dehydratase(EC 4.2.1.46) gdhをE.coliで発現、抽出、精製して活性確認。
- pokR2 (Polk_00270, FJ483966 34713-35525, +): putative transcriptional regulator. SARP family; 4.1 transcriptional regulator
  note: putative regulator of the SARP family
  PMID 19266534: Organisation of the biosynthetic gene cluster and tailoring enzymes in the biosynthesis of the tetracyclic quinone glycoside antibiotic polyketomycin. (Chembiochem. , 2009) Curator's comment: polyketomycin生合成clusterの解析論文。 機能推定は配列解析から。 pokR2: regulator of the SARP family Related Reference ACC Q83X33 PmId PMID 20378964: Regulation of lankamycin biosynthesis in Streptomyces rochei by two SARP genes, srrY and srrZ. (Biosci Biotechnol Biochem. , 2010) Curator's comment: Blast 4th, id47%, 2e-53 Streptomyces rochei_srrZ SARP family regulator SrrZ Streptomycesでのgamma-butyrolactone-dependent regulatory cascadeにおける2つのSARP genes の直接的制御についての確認。 srrZ mutantはlankacidinのみ産生可能。 よってlankamycin産生に関与する。 srrY geneはsrrZ mutantで転写されたが、srrZ geneはsrrY mutantで転写されなかった。 SrrY proteinは特異的にsrrZの promoter regionに結合することを確認。 srrZの相補はsrrY mutantにおいてlankamycin産生を回復した。 --->SARP gene srrYはpositive mannerでsecond SARP gene srrZの発現を直接的に制御する。 ACC Q83X29 PmId PMID 12791134: The large linear plasmid pSLA2-L of Streptomyces rochei has an unusually condensed gene organization for secondary metabolism. (Mol Microbiol. , 2003) PMID 20378964: Regulation of lankamycin biosynthesis in Streptomyces rochei by two SARP genes, srrY and srrZ. (Biosci Biotechnol Biochem. , 2010) Curator's comment: Blast 8th, id47%, 6e-51 Streptomyces rochei_srrY SARP family regulator SrrY -- [PMID: 12791134](2003) ORF75: SARP family regulatory protein Gene disruptionからlankacidin, lankamycin産生に不可欠と確認。 conserved DNA-binding motifsのali
- pokMT2 (Polk_00280, FJ483966 36714-35677, -): C-6 C-methyltransferase. 3.2 modification methylation; EC 2.1.1.-
  note: C-methyltransferase
  PMID 19266534: Organisation of the biosynthetic gene cluster and tailoring enzymes in the biosynthesis of the tetracyclic quinone glycoside antibiotic polyketomycin. (Chembiochem. , 2009) Curator's comment: polyketomycin生合成clusterの解析論文。 pokMT2: C-methyltransferase PokMT2はSAM-dependent methyltransferaseであると配列解析から提唱される。 pokMT2不活化mutantは新規化合物POK-MD3を産生。 構造解析でPOK-MD3は6-demethylpolyketomycinであることが判明。 よって、PokMT2はpolyketomycin生合成においてC-6をmethylateする。 B.subtilis COHN ATCC6051への抗菌活性は polyketomycin > 6-demethylpolyketomycin よって、polyketomycinの抗菌活性にmethyl基は重大な意味を持つ。
- pokT1 (Polk_00290, FJ483966 37159-37938, +): putative oxidoreductase. 5.1 general function
  note: putative ketoreductase
  PMID 19266534: Organisation of the biosynthetic gene cluster and tailoring enzymes in the biosynthesis of the tetracyclic quinone glycoside antibiotic polyketomycin. (Chembiochem. , 2009) Curator's comment: polyketomycin生合成clusterの解析論文。 機能推定は配列解析から。 pokT1: ketoreductase 提唱経路にPokT1の割り当てなし。 Related Reference ACC P71079 PmId Curator's comment: Blast 61st, id34%, 4e-25 Bacillus subtilis_fabL(yfhR, ygaA) Enoyl-[acyl-carrier-protein] reductase [NADPH] FabL(EC 1.3.1.10) N-acetylcysteamineとACPにあるtrans-2-enoyl thioestersのNADPH-dependent reductionを触媒する。 type II FA合成においてenoyl-ACP reductase stepを実行する新しいfamilyであることを示すため、 YgaA → FabL へ改名している。
- pokO1 (Polk_00300, FJ483966 37950-39179, +): putative oxidoreductase. 3.3 modification reduction
  note: monooxygenase
  PMID 19266534: Organisation of the biosynthetic gene cluster and tailoring enzymes in the biosynthesis of the tetracyclic quinone glycoside antibiotic polyketomycin. (Chembiochem. , 2009) Curator's comment: polyketomycin生合成clusterの解析論文。 pokO1: mono-oxygenase 配列解析からFAD-dependent mono-oxygenaseと機能推定。 PokO1は、不活化してもmithramycin生合成に影響しないMtmOI に似ている。 pokO1不活化mutantはpolyketomycin産生可能。 少量のPOK-IP3も蓄積する。 pokO1-pokO2不活化mutantではPOK-IP3のみを蓄積。 よって、PokO2はPokO1の機能を置換でき、PokO1によるoxygenationはPokO2によるoxygenationより先に起こると提唱。 また、POK-IP3は酵素的に取り込まれる酸素原子4つのうちどれも含まないので、PokO1はpolyketomycin生合成に関連する最初のoxygenaseである。 Related Reference ACC Q3S8R0 NITE Oxtet_00060 PmId PMID 18422316: Identifying the minimal enzymes required for anhydrotetracycline biosynthesis. (J Am Chem Soc. , 2008) PMID 19472250: Identification of OxyE as an ancillary oxygenase during tetracycline biosynthesis. (Chembiochem. , 2009) Curator's comment: Blast 3rd, id55%, 1e-109 Streptomyces rimosus_oxyE OxyE --- [PMID:18422316](2008) 完全に機能的なring Aを含む最初の中間体anhydrotetracycline (ATC)の生合成に必要な最小酵素セットの同定と再構築。 中間体6-methylpretetramid → ATC の変換にoxygenase候補OxyG, OxyE, or OxyRがあってもなくても、その産物特性と収量に影響なし。 --- [PMID:19472250](2009) oxyE, oxyLの不活化とS. coelicolor CH999におけるoxyABCDJKNF + oxyE発現の産物解析により、OxyEは必須ではないが、より効率的な6-methylpretetramid C-4 hydroxylaseとして役立ち、oxytetracycline生合成において重要な役割をすることが示されている。 ここで実際に検出されているのは、いずれも4-hydroxy-6-methylpretetramidではなくその派生体だが、過去に4-hydroxy-6-methylpretetramidが中間体であることがわかっている。 [PMID:18422316](2008)のときにOxyEの機能を同定できなかったことについて、OxyL
- pokC2 (Polk_00310, FJ483966 39186-39971, +): putative cyclase. 2nd and 3rd ring; 3.4 other modification
  note: putative cyclase
  PMID 19266534: Organisation of the biosynthetic gene cluster and tailoring enzymes in the biosynthesis of the tetracyclic quinone glycoside antibiotic polyketomycin. (Chembiochem. , 2009) Curator's comment: polyketomycin生合成clusterの解析論文。 機能推定は配列解析から。 pokC2: cyclase Related Reference ACC Q9L4U2 NITE Acla_00250 PmId PMID 12715874: Studies on a second and third ring cyclization in anthracycline biosynthesis. (J Antibiot (Tokyo). , 2003) Curator's comment: Blast 2nd, id74%, 1e-108 Streptomyces galilaeus_aknW Putative cyclase 異種性遺伝子発現によるanthracycline生合成での2nd and 3rd ring cyclizationの研究に焦点を合わせた論文。 cyclase gene_dpsYにpoint mutationがあるanthracycline非産生Streptomyces peucetius mutant D2は、putative cyclase gene S. galilaeus_aknWまたはS. nogalater_snoaMを含んだplasmidで相補され、daunomycinsを産生した。 ACC Q9RN54 NITE Nogl_00250 PmId PMID 11683270: The entire nogalamycin biosynthetic gene cluster of Streptomyces nogalater: characterization of a 20-kb DNA region and generation of hybrid structures. (Mol Genet Genomics. , 2001) PMID 12715874: Studies on a second and third ring cyclization in anthracycline biosynthesis. (J Antibiot (Tokyo). , 2003) Curator's comment: Blast 9th, id67%, 5e-96 Streptomyces nogalater_snoaM Putative polyketide cyclase -- [PMID: 11683270](2001) S. nogalater genomic DNA fragmentの配列解析と、異種性発現による産物解析。 nogalamycin生合成に関する20ORFsが明らかになった。 snoaM: polyketide cyclase snoaMは、aknW, orf1, dpsY, mtmYなどpolyketide cyclaseと有意な類似性あり。 promoter下にsnoaMを含むplasmid pSYE66は、S.peucetius mutant D2を相補し、D2の特徴的な産物である
- pokMT3 (Polk_00320, FJ483966 39977-41092, +): putative O-methyltransferase. 3.2 modification methylation; EC 2.1.1.-
  note: O-methyltransferase
  PMID 19266534: Organisation of the biosynthetic gene cluster and tailoring enzymes in the biosynthesis of the tetracyclic quinone glycoside antibiotic polyketomycin. (Chembiochem. , 2009) Curator's comment: polyketomycin生合成clusterの解析論文。 pokMT3: O-methyltransferase PokMT3はSAM-dependent methyltransferaseであると配列解析から提唱される。 FdmN, TcmN, ElmNII などO-methyltransferaseに似ている。 pokMT3不活化mutantはpolyketomycin非産生。 中間体、派生体も検出されず。 提唱されているのはpolyketomycinのringD(1st ring)のC-8 OH基へのO-methylationと、機能的な酵素複合体のために重要な構造的役割。 他のmutant産物解析の結果から、8-O-methylationはpolyketideの完全な環化の後に起こると考えられる。 Related Reference ACC P16559 PmId PMID 1548230: Nucleotide sequence of the tcmII-tcmIV region of the tetracenomycin C biosynthetic gene cluster of Streptomyces glaucescens and evidence that the tcmN gene encodes a multifunctional cyclase-dehydratase-O-methyl transferase. (J Bacteriol. , 1992) Curator's comment: Blast 3rd, id52%, 3e-81, C-term側にhit[176-494/494aa] Streptomyces glaucescens_tcmN Multifunctional cyclase-dehydratase-3-O-methyl transferase tcmN S.glaucescens由来の抗生剤tetracenomycin C (Tcm C)合成に関わる遺伝子の一つ、tcmNに関する実験論文。 Tcm CのC-3 OH基のメチル化に影響のあるtcmII, IV mutantでは、tcmII, IV領域に不全がある。 この領域からORF(tcmN)を同定。 tcmNを含むfragmentでこれらmutantsは相補される。 tcmNのN末側は117codonsまで削除されてもレベルは低下するものの相補が可能。 逆にC末側の削除は21codonsでも両mutantsの相補が激減する。 (と、本文にあるが、結果を示すTABLE 2からはそれを読み取れない。) 以上から、 ・tcmNの翻訳が1つ以上の内部positionで開始できること、 ・vivoではposition 118がstart siteとして使用されること、 ・C末側は3-O-methyltransferaseをコードすること、 ・N末側は3-O-methyltransferase不全の相補に関連しないこと、 が示唆されている。 Tc
- pokC1 (Polk_00330, FJ483966 41211-41663, +): hypothetical protein. 5.4 hypothetical protein
  note: putative cyclase
  PMID 19266534: Organisation of the biosynthetic gene cluster and tailoring enzymes in the biosynthesis of the tetracyclic quinone glycoside antibiotic polyketomycin. (Chembiochem. , 2009) Curator's comment: polyketomycin生合成clusterの解析論文。 機能推定は配列解析から。 pokC1: cyclase Related Reference ACC Q2PA04 NITE Stref_00110 PmId PMID 16751529: Isolation, characterization, and heterologous expression of the biosynthesis gene cluster for the antitumor anthracycline steffimycin. (Appl Environ Microbiol. , 2006) Curator's comment: Blast 8th, id50%, 1e-27 Streptomyces steffisburgensis_stfX Cyclase [DoBISCUIT]hypothetical protein StfXはpolyketideの4番目の環化をすると考えられていたが、stfX不活化mutantでも4th ring cyclizationされたcompound 1を検出。 よってこの環化は自発的に発生し、StfXはこの過程を促進するとされている。 ACC Q9ZAT9 NITE Adria_00050 PmId PMID 9864344: Doxorubicin overproduction in Streptomyces peucetius: cloning and characterization of the dnrU ketoreductase and dnrV genes and the doxA cytochrome P-450 hydroxylase gene. (J Bacteriol. , 1999) PMID 10631513: A two-plasmid system for the glycosylation of polyketide antibiotics: bioconversion of epsilon-rhodomycinone to rhodomycin D. (Chem Biol. , 1999) Curator's comment: Blast 15th, id47%, 1e-24, N末約40aa余る Streptomyces peucetius_dpsH Daunorubicin biosynthesis enzyme [DoBISCUIT]hypothetical protein --- [PMID: 9864344](1999) dpsH::aphII mutantは、有意な量のRHOを蓄積したが、daunorubicin (DNR) or doxorubicin (DXR)はしなかった。(TLC and HPLC analysis) このmutantでの相補実験もしたがdpsH geneの役割についての明白な結論に到達できなかった。 dpsHはdaunosamine生合成またはRHO
- pokO3 (Polk_00340, FJ483966 42076-41747, -): putative oxidoreductase. quinone formation; 3.3 modification reduction
  note: putative monooxygenase
  PMID 19266534: Organisation of the biosynthetic gene cluster and tailoring enzymes in the biosynthesis of the tetracyclic quinone glycoside antibiotic polyketomycin. (Chembiochem. , 2009) Curator's comment: polyketomycin生合成clusterの解析論文。 pokO3: mono-oxygenase 配列解析とPOK-IP3の構造から、putative anthrone oxygenase PokO3によって触媒されるringDでのp-quinone形成はpolyketomycin生合成の際に最終ステップである、と提唱。 Related Reference ACC Q8VWB4 PmId PMID 12399480: Expression, purification, and characterization of AknX anthrone oxygenase, which is involved in aklavinone biosynthesis in Streptomyces galilaeus. (J Bacteriol. , 2002) Curator's comment: Blast 8th, id34%, 1e-09 Streptomyces galilaeus_aknX AknX AknXをE.coliで過剰発現、精製、酵素活性測定。 emodinanthrone → anthraquinone emodinへ変換するanthrone oxygenase activity確認あり。 TcmHのようなoxygen activationのための補欠分子族を持たないので、peroxy anion intermediateを介した異なるメカニズムが提唱されている。 anthranol anionの形成で反応は始まり、それは固定された向きでTrp-67とのπ-π複合体形成によって安定化される。それからhydroperoxyanthroneがdioxygen添加によって形成され、続いてanthraquinone形成のためにdehydrateされる、と提唱されている(Fig9)。 ACC O54259 NITE Nogl_00350 PmId PMID 19255477: Expression, purification and crystallization of the cofactor-independent monooxygenase SnoaB from the nogalamycin biosynthetic pathway. (Acta Crystallogr Sect F Struct Biol Cryst Commun. , 2009) PMID 20052967: Crystal structure of the cofactor-independent monooxygenase SnoaB from Streptomyces nogalater: implications for the reaction mechanism. (Biochemistry. , 2010) Curator's comment: Blast 14th, id34%, 2e-07 Streptomyces nogalater_s
- pokL (Polk_00350, FJ483966 43560-42073, -): putative ligase. 5.1 general function
  note: putative acyl-CoA ligase
  PMID 19266534: Organisation of the biosynthetic gene cluster and tailoring enzymes in the biosynthesis of the tetracyclic quinone glycoside antibiotic polyketomycin. (Chembiochem. , 2009) Curator's comment: polyketomycin生合成clusterの解析論文。 機能推定は配列解析から。 pokL: acyl-CoA ligase PokM3(putative AMP ligase) or PokL(putative acyl-CoA ligase)によって、3,6-dimethyl-salicylic acidが糖に付着されるかもしれない。 Related Reference ACC P41636 PmId PMID 9008388: Molecular cloning of 4-coumarate:coenzyme A ligase in loblolly pine and the roles of this enzyme in the biosynthesis of lignin in compression wood. (Plant Physiol. , 1997) Curator's comment: Blast 54th, id32%, 1e-53 Pinus taeda_4CL 4-coumarate--CoA ligase(EC 6.2.1.12) 圧縮ストレスにより木部での発現変化する 4CL activity with 4-coumaric acid: 上昇 with ferulic acid: 変化なし with caffeic acid: 低下
- pokC3 (Polk_00360, FJ483966 44497-43553, -): putative cyclase/dehydratase. 1st ring unreduced polyketide; 3.4 other modification
  note: putative aromatase
  PMID 19266534: Organisation of the biosynthetic gene cluster and tailoring enzymes in the biosynthesis of the tetracyclic quinone glycoside antibiotic polyketomycin. (Chembiochem. , 2009) Curator's comment: polyketomycin生合成clusterの解析論文。 機能推定は配列解析から。 pokC3: aromatase pok clusterには環化に先立つKR候補が見られない。 polyketomycinは非還元polyketideから環化が起こると提唱されている。 Related Reference ACC Q2PA00 NITE Stref_00150 PmId PMID 16751529: Isolation, characterization, and heterologous expression of the biosynthesis gene cluster for the antitumor anthracycline steffimycin. (Appl Environ Microbiol. , 2006) Curator's comment: Blast 2nd, id51%, 5e-75 Streptomyces steffisburgensis_stfQ Aromatase steffimycin生合成gene clusterのクローニング、特徴づけ。 36ORFsが見つかり、そのうち24ORFsを含む26.5 kb領域がおそらくsteffimycin生合成に関連する。 配列解析からの機能推定。 stfQ: Aromatase stfP,K,S(minmal PKS), stfQ(aromatase), stfY(CYC), stfOI(oxygenase), stfX(?), and stfT(C7 KR) genesを含んでいるpEM4KSEHをS.albusに導入し、異種性にsteffimycin中間体(2-O-demethyl-8-demethoxy-10-deoxysteffimycinone)が形成されることを確認している。 steffimycinは非還元polyketideから1st ringを形成すると提唱されている。 ACC Q54221 NITE Griseu_00050 PmId PMID 8169211: Cloning, sequencing, and analysis of the griseusin polyketide synthase gene cluster from Streptomyces griseus. (J Bacteriol. , 1994) PMID 9195917: Domain analysis of the molecular recognition features of aromatic polyketide synthase subunits. (J Biol Chem. , 1997) PMID 10467128: Heterologous expression, purification, reconstitution and kinetic analysis of an extended type II polyketide synthase. 
- pokT2 (Polk_00370, FJ483966 45302-44547, -): putative oxidoreductase. 5.1 general function
  note: putative ketoreductase
  PMID 19266534: Organisation of the biosynthetic gene cluster and tailoring enzymes in the biosynthesis of the tetracyclic quinone glycoside antibiotic polyketomycin. (Chembiochem. , 2009) Curator's comment: polyketomycin生合成clusterの解析論文。 機能推定は配列解析から。 pokT2: ketoreductase Related Reference ACC P50205 PmId PMID 7582015: ( , ) Curator's comment: Blast 41st, id40%, 1e-31 Rhizobium meliloti_phbB Acetoacetyl-CoA reductase(EC 1.1.1.36) (R)-3-hydroxyacyl-CoA + NADP+ = 3-oxoacyl-CoA + NADPH. E. coli に3genes; beta-ketothiolase (phaA, phbA), acetoacetyl-CoA reductase (phaB, phbB), PHB-synthase (phaC, phbC)の導入でpolyhydroxyalkanoate生成。
- pokO2 (Polk_00380, FJ483966 46937-45312, -): putative oxidoreductase. 3.3 modification reduction
  note: monooxygenase
  PMID 19266534: Organisation of the biosynthetic gene cluster and tailoring enzymes in the biosynthesis of the tetracyclic quinone glycoside antibiotic polyketomycin. (Chembiochem. , 2009) Curator's comment: polyketomycin生合成clusterの解析論文。 pokO2: mono-oxygenase 配列解析からFAD-dependent mono-oxygenaseと機能推定。 pokO2不活化mutantはPOK-IP5を蓄積。 POK-IP5は不安定でNMRに十分な量を分離できなかったが、この不安定さと分子量から、PokO2とid53%あるmtmOII不活化で得られるpremithramycinone Gと同一であると推定される。 この推定構造から、PokO2はおそらくepoxidation反応を触媒し、これにH2Oによるepoxideのcis-openingが続き、position C4a and C12aでの2つの隣接するOH基を得ると提唱される。 また、pokO1 mutantでは得られるpolyketomycinをpokO1-O2 double mutantでは産生できなくなるので、PokO2はoxygenase PokO1の機能を代替できる。 Related Reference ACC Q194R1 NITE Mith_00090 PmId PMID 10102355: Analysis of two chromosomal regions adjacent to genes for a type II polyketide synthase involved in the biosynthesis of the antitumor polyketide mithramycin in Streptomyces argillaceus. (Mol Gen Genet. , 1999) PMID 16856198: Premithramycinone G, an early shunt product of the mithramycin biosynthetic pathway accumulated upon inactivation of oxygenase MtmOII. (Angew Chem Int Ed Engl. , 2006) Curator's comment: Blast 2nd, id54%, 1e-137 Streptomyces argillaceus_mtmOII Oxygenase -- [PMID: 10102355](1999) mithramycin type II polyketide synthaseの前後に3つあるoxygenase genesのうち、mtmOII だけが不活化でMithramycin non-producing mutantとなる。 -- [PMID: 16856198](2006) mtmOII不活化mutantからshunt産物premithramycinone Gを同定、構造解析。 13C-labeled acetateの取り込み実験。 その構造と配列解析から、oxygenase MtmOI-OIII とketoreductase MtmTII を生合成経
- pokO4 (Polk_00390, FJ483966 47306-48826, +): putative oxidoreductase. 3.3 modification reduction
  note: putative monooxygenase
  PMID 19266534: Organisation of the biosynthetic gene cluster and tailoring enzymes in the biosynthesis of the tetracyclic quinone glycoside antibiotic polyketomycin. (Chembiochem. , 2009) Curator's comment: pokO4: mono-oxygenase 配列解析からFAD-dependent mono-oxygenaseと機能推定。 PokO4は、C-C結合切断Baeyer-Villiger mono-oxygenase MtmOIVに関連あり。 また、MtmOII, OtcCで報告されているようにpolyketide鎖の長さに影響するかもしれない。 pokO4不活化mutantはpolyketomycin非産生。中間体なども検出されず。 よって直線polyketide形成に関与するか、oxygenaseとしては使用されない構造遺伝子かもしれない。 Related Reference ACC Q58PK7 PmId PMID 16148009: Ablation of the otcC gene encoding a post-polyketide hydroxylase from the oxytetracyline biosynthetic pathway in Streptomyces rimosus results in novel polyketides with altered chain length. (J Biol Chem. , 2005) Curator's comment: Blast 5th, id46%, 1e-100 Streptomyces rimosus_otcC Anhydrotetracycline oxygenase otcC 遺伝子がpolyketide backboneの生合成後、anthracycline structureの C-6位をhydroxyl化するanhydrotetracycline oxygenase をエンコードしていること、また、otcC破壊株では新規のC-17 polyketide が生じることから、otcC遺伝子産物が無いことによりOxytetracycline (OTC)の“minimal”polyketide synthaseに影響を及ぼすことが示されている。 ACC Q8KSX5 NITE Griseo_00170 PmId PMID 19175308: Cleavage of four carbon-carbon bonds during biosynthesis of the griseorhodin a spiroketal pharmacophore. (J Am Chem Soc. , 2009) Curator's comment: Blast 6th, id47%, 1e-99 Streptomyces sp. JP95_grhO6 Putative FAD-dependent monooxygenase GrhO6 grhO6: FAD-dependent oxygenase methanolを使用しない方法で検出すると、grhO6 mutantではC26H16O12のcompound9(lenticulone)を蓄積。 carbon and proton
- pokS7 (Polk_00400, FJ483966 48823-49437, +): putative NDP-hexose epimerase. alpha-L-axenose; 2.3 modification addition of sugar moiety; EC 5.1.3.-
  note: putative NDP-hexose 3,5-epimerase
  PMID 19266534: Organisation of the biosynthetic gene cluster and tailoring enzymes in the biosynthesis of the tetracyclic quinone glycoside antibiotic polyketomycin. (Chembiochem. , 2009) Curator's comment: polyketomycin生合成clusterの解析論文。 機能推定は配列解析から。 pokS7: dNDP-hexose 3,4-epimerase Related Reference ACC A4F7N1 PmId PMID 15610855: Engineering biosynthetic pathways for deoxysugars: branched-chain sugar pathways and derivatives from the antitumor tetracenomycin. (Chem Biol. , 2004) Curator's comment: Blast 2nd, id72%, 1e-74 Saccharopolyspora erythraea_eryBVII DTDP-4-deoxyglucose 3,5-epimerase(EC 5.1.3.13) 3-C-methyltransferase EryBIII はC-3 OH基がaxialなD-sugarで特異的に作用するので、このmethylationの後にEryBVII による5-epimerizationは起こる。 EryBVII はC-3の立体配置に左右されずに作用できる。
- pokS9 (Polk_00410, FJ483966 49434-50393, +): putative NDP-hexose C-4 ketoreductase. 2.3 modification addition of sugar moiety
  note: putative NDP-hexose 4-ketoreductase
  PMID 19266534: Organisation of the biosynthetic gene cluster and tailoring enzymes in the biosynthesis of the tetracyclic quinone glycoside antibiotic polyketomycin. (Chembiochem. , 2009) Curator's comment: polyketomycin生合成clusterの解析論文。 機能推定は配列解析から。 pokS9: NDP-hexose 4-ketoreductase Related Reference ACC O33708 NITE Adria_00200 PmId PMID 9209071: Cloning and characterization of the Streptomyces peucetius dnmZUV genes encoding three enzymes required for biosynthesis of the daunorubicin precursor thymidine diphospho-L-daunosamine. (J Bacteriol. , 1997) PMID 10631513: A two-plasmid system for the glycosylation of polyketide antibiotics: bioconversion of epsilon-rhodomycinone to rhodomycin D. (Chem Biol. , 1999) PMID 9447597: Production of the antitumor drug epirubicin (4'-epidoxorubicin) and its precursor by a genetically engineered strain of Streptomyces peucetius. (Nat Biotechnol. , 1998) Curator's comment: Blast 2nd, id49%, 1e-63 Streptomyces peucetius_dnmV thymidine diphospho-4-keto-2,3,6-trideoxyhexulose reductase [DoBISCUIT]NDP-hexose C-4 ketoreductase --- [PMID: 9209071](1997) dnmV: 4-keto基の還元 dnmV不活化mutant産物解析と相補による回復から、daunosamine生合成に関与することは確認されている。dTDP-4-ketodeoxyhexulose ketoreductase機能の割り当ては配列解析に基づく。 --- [PMID: 10631513](1999) 異種性ホストにおけるL-daunosamineの生合成と付着のための最少の情報は、dnmLMJVUTS genesによってコードされる。 DnmVとavrE and eryBIV genesの産物は、DNR and DXRに由来する4'-epimeric anthracyclinesの合成を通して、dTDP-4-ketohexulose reductasesであることが証明されている(ref26)。 ↓そのref26 [PMID: 9447597](1998) abstract S.
- pokU3 (Polk_00420, FJ483966 50634-51608, +): putative acyl-CoA dehydrogenase. 5.1 general function; EC 1.3.99.-
  note: acyl-CoA dehydrogenase
  PMID 19266534: Organisation of the biosynthetic gene cluster and tailoring enzymes in the biosynthesis of the tetracyclic quinone glycoside antibiotic polyketomycin. (Chembiochem. , 2009) Curator's comment: polyketomycin生合成clusterの解析論文。 機能推定は配列解析から。 pokU3: acyl-CoA dehydrogenase Family/Domain FD IPR013786, IPR006091, IPR009075 Curator's comment: [IPR013786] Acyl-CoA dehydrogenase/oxidase, N-terminal (Domain) 現在はIPR006092が削除され、このentryがPF02771を含む。 Molecular Function GO:0050660 flavin adenine dinucleotide binding GO:0016627 oxidoreductase activity, acting on the CH-CH group of donors --- [IPR006091] Acyl-CoA oxidase/dehydrogenase, central domain (Domain) Molecular Function GO:0003995 acyl-CoA dehydrogenase activity --- [IPR009075] Acyl-CoA dehydrogenase/oxidase C-terminal (Domain) 現在はIPR006090が削除され、このentryがPF00441を含む。 Molecular Function GO:0016627 oxidoreductase activity, acting on the CH-CH group of donors
- pokX1 (Polk_00430, FJ483966 51876-52163, +): hypothetical protein(fragment). 5.4 hypothetical protein

PKS Type: A: TypeII, B: TypeI iterative
Starter Unit: A: acetyl-CoA, B: acetyl-CoA
Chain Length: A: 10, B: 4
Sugar Unit: alpha-L-axenose, beta-D-amicetose
Classification: Tetracyclic quinone glycoside
Activity: Antibacterial, Antitumor
Composition: C44H48O18, Polyketomycin

References
Organisation of the biosynthetic gene cluster and tailoring enzymes in the biosynthesis of the tetracyclic quinone glycoside antibiotic polyketomycin. Daum M, Peintner I, Linnenbrink A, Frerich A, Weber M, Paululat T, Bechthold A. Chembiochem. 10 (2009) 1073-83, PMID 19266534